Curated chemical-gene interactions, Comparative Toxicogenomics Database
Organism: Gallus gallus

Effects on cell and tissue processes:
- the compound results in increased negative regulation of glucose transmembrane transport, in Granulocytes (PMID 35508807)
- the compound inhibits the reaction [cyclopiazonic acid results in increased neutrophic extracellular trap formation], in Granulocytes (PMID 35508807)

Compound: STF-31 (MeSH C000599307)
